Gluconeogenesis in Brucella anthropi (strain ATCC 49188 / DSM 6882 / CCUG 24695 / JCM 21032 / LMG 3331 / NBRC 15819 / NCTC 12168 / Alc 37) (Ochrobactrum anthropi)

Class: Carbohydrate biosynthesis

Member: Fructose-1,6-bisphosphatase class 1, gene fbp (Oant_2903), UniProt A6X307, EC 3.1.3.11
  beta-D-fructose 1,6-bisphosphate + H2O = beta-D-fructose 6-phosphate + phosphate [RHEA:11064]
  Cofactors: Mg(2+)
  Location: Cytoplasm
  Evidence for the pathway: by sequence model
Member: Phosphoenolpyruvate carboxykinase (ATP), gene pckA (Oant_0829), UniProt A6WX47, EC 4.1.1.49
  oxaloacetate + ATP = phosphoenolpyruvate + ADP + CO2 [RHEA:18617]
  Cofactors: Mn(2+)
  Location: Cytoplasm
  Evidence for the pathway: by sequence model
Member: Glucose-6-phosphate isomerase, gene pgi (Oant_0369), UniProt A6WVU6, EC 5.3.1.9
  alpha-D-glucose 6-phosphate = beta-D-fructose 6-phosphate [RHEA:11816]
  Location: Cytoplasm
  Evidence for the pathway: by sequence model
